ubiquinol oxidase (non-electrogenic)
Rhea reaction RHEA:30255

Enzyme classification: EC 1.10.3.11, ubiquinol oxidase (non-electrogenic)
Equation: 2 a ubiquinol + O2 = 2 a ubiquinone + 2 H2O
Participants:
- 2 x a ubiquinol: POLYMER:9566; formula C9H12O4(C5H8)n, charge (0)(0)n; polymer of CHEBI:17976
- O2 [dioxygen]: CHEBI:15379; formula O2, charge 0; SMILES O=O
- 2 x a ubiquinone: POLYMER:9565; formula C9H10O4(C5H8)n, charge (0)(0)n; polymer of CHEBI:16389
- 2 x H2O [water]: CHEBI:15377; formula H2O, charge 0; SMILES O
Status: approved, chemically balanced.
Gene Ontology function: GO:0102721 ubiquinol:oxygen oxidoreductase activity
Cross-references: MetaCyc RXN-6883; KEGG R09504
Specific form of: 2 a quinol + O2 = 2 a quinone + 2 H2O (RHEA:55376)

Enzymes curated in Swiss-Prot (18 proteins, 8 organisms):
- Arabidopsis thaliana (Mouse-ear cress): AOX1C, Ubiquinol oxidase 1c, mitochondrial (O22048); AOX2, Ubiquinol oxidase 2, mitochondrial (O22049); AOX1B, Ubiquinol oxidase 1b, mitochondrial (O23913); AOX1A, Ubiquinol oxidase 1a, mitochondrial (Q39219; experimental; PMID:9554960); AOX4, Ubiquinol oxidase 4, chloroplastic/chromoplastic (Q56X52; experimental; PMID:15032871, PMID:16449381); AOX3, Ubiquinol oxidase 3, mitochondrial (Q8LEE7)
- Glycine max (Soybean) (Glycine hispida): AOX3, Alternative oxidase 3, mitochondrial (O03376); AOX1, Ubiquinol oxidase 1, mitochondrial (Q07185; experimental; PMID:12223863); AOX2, Ubiquinol oxidase 2, mitochondrial (Q41266)
- Nicotiana tabacum (Common tobacco): AOX2, Ubiquinol oxidase 2, mitochondrial (Q40578); AOX1, Ubiquinol oxidase 1, mitochondrial (Q41224; experimental; PMID:8058837)
- Trachipleistophora hominis (Microsporidian parasite): AOX, Ubiquinol oxidase (D5JAJ1; experimental; PMID:20169184)
- Batrachochytrium dendrobatidis (strain JAM81 / FGSC 10211) (Frog chytrid fungus): AOX, Ubiquinol oxidase, mitochondrial (F4P6T0)
- Mangifera indica (Mango): AOMI 1, Ubiquinol oxidase, mitochondrial (Q40294)
- Oryza sativa subsp. japonica (Rice): AOX1B, Ubiquinol oxidase 1b, mitochondrial (O82766; by similarity); AOX1A, Ubiquinol oxidase 1a, mitochondrial (O82807; by similarity); AOX1C, Ubiquinol oxidase 1c, mitochondrial (Q8W855; by similarity)
- Sauromatum venosum (Voodoo lily) (Typhonium venosum): AOX1, Ubiquinol oxidase 1, mitochondrial (P22185)

Literature: PMID:20169184, PMID:16657603, PMID:7698344
